quebrachitol biosynthesis

Organisms with evidence: Litchi chinensis
Source: MetaCyc
The source copy stores no step order; order and directions below are inferred from shared metabolites.

Steps:
1. S-adenosyl-L-methionine + myo-inositol => H+ + S-adenosyl-L-homocysteine + D-bornesitol (EC 2.1.1.40; MYO-INOSITOL-3-O-METHYLTRANSFERASE-RXN)
   enzyme: inositol 1-O-methyltransferase, gene not recorded
   enzyme: inositol 1-O-methyltransferase [Litchi chinensis], encoded by IMT1
2. D-bornesitol => L-quebrachitol (EC 5.1.3.-; RXN-20799)
   enzyme: D-bornesitol epimerase, gene not recorded

Genes (1): IMT1

Identifier: PWY-8078
Pathway class: Cyclitol Biosynthesis
Expected taxonomic range: Gunneridae
